An enzyme

Reaction:
  Exohydrolysis of the alpha-L-Rha-(1->4)-alpha-D-GalA bond in rhamnogalacturonan oligosaccharides with initial inversion of configuration releasing beta-L-rhamnose from the non-reducing end of rhamnogalacturonan oligosaccharides.

This enzyme is rhamnogalacturonan rhamnohydrolase.
EC 3.2.1.174
Class: Hydrolases > Glycosylases > Glycosidases, i.e. enzymes that hydrolyse O- and S-glycosyl compounds
Systematic name: rhamnogalacturonan oligosaccharide alpha-L-Rha-(1->4)-alpha-D-GalA rhamnohydrolase
Also called: RG-rhamnohydrolase; RG alpha-L-rhamnopyranohydrolase

Comment:
  The enzyme is part of the degradation system for rhamnogalacturonan I in Aspergillus aculeatus.

History:
  EC 3.2.1.174 created 2011

References:
  Pitson SM et al. Stereochemical course of hydrolysis catalysed by alpha-L-rhamnosyl and alpha-D-galacturonosyl hydrolases from Aspergillus aculeatus. Biochem Biophys Res Commun 242:552-9 (1998) PMID:9464254
  Mutter M et al. Rhamnogalacturonan alpha-L-rhamnopyranohydrolase. A novel enzyme specific for the terminal nonreducing rhamnosyl unit in rhamnogalacturonan regions of pectin. Plant Physiol 106:241-50 (1994) PMID:7972516
